Ligand: IL21
Organism: Homo sapiens
Protein name: Interleukin-21

Receptors in cell-cell communication lists:
1. IL21R (Interleukin-21 receptor): listed by Baccin 2019 (via LIANA), CellCall (via LIANA), CellTalkDB, ConnectomeDB2025, Guide to Pharmacology (via LIANA), HPMR (via LIANA), LRdb, NicheNet v1, NicheNet v2, OmniPath ligrecextra, Qiao 2014, Ramilowski 2015, connectomeDB2020, iTALK; secreted ligand; literature supported; stimulation; cytokine; PMID 11418623, 16424177, 21071413, 18988627, 23331499, 37339051, 22235133
2. IL2RG (Cytokine receptor common subunit gamma): listed by Baccin 2019 (via LIANA), CellCall (via LIANA), CellTalkDB, ConnectomeDB2025, Guide to Pharmacology (via LIANA), HPMR (via LIANA), LRdb, NicheNet v1, NicheNet v2, OmniPath ligrecextra, Qiao 2014, Ramilowski 2015, connectomeDB2020, iTALK; secreted ligand; literature supported; stimulation; cytokine; PMID 11418623, 37339051
3. IL21R+IL2RG: listed by CellChatDB (via LIANA), CellChatDB v2, CellPhoneDB (via LIANA), CellPhoneDB v5, Cellinker (via LIANA), ICELLNET (via LIANA), ICELLNET v2, LIANA consensus, OmniPath ligrecextra; IL2 signalling; secreted signaling; KEGG: hsa04060; Signaling by Interleukin; ligand-receptor; Cytokine: type 1; PMID 11016959, 11418623
4. IL4R (Interleukin-4 receptor subunit alpha): listed by CellCall (via LIANA), Cellinker (via LIANA), LIANA consensus, NicheNet v2
5. CD28 (T-cell-specific surface glycoprotein CD28): listed by NicheNet v1; predicted